Drug: Deprostil (USAN/INN)
KEGG drug D03688

[Properties]
* Formula: C21H38O4
* Exact mass: 354.2770
* Mol weight: 354.52

[Efficacy]
* Antisecretory (gastric acid)

[Comment]
* Prostaglandin derivative

[Cross-references]
* CAS: 33813-84-2
* PubChem: 47205884
* LigandBox: D03688
* NIKKAJI: J17.485H
